Regulon: ExuR regulon
Species: Bacillus subtilis 168
Database: DBTBS 4.1
Regulator gene: transcriptional regulator (LacI family)
Factor type: LacI-GalR
Consensus sequence: TCAAAATGTTAACGTTAACATTTTGA
Positions: relative to the transcription start

Repressed targets (1):
Operon uxaC-yjmBCD-uxuA-yjmF-exuTR-uxaBA
  - uxaC, galacturonate isomerase: SigA promoter, site AAAACAAATCAAAATGTTAACGTTAACATTTTGAAATAGAATGA at -5:+39, Mekjian KR, et al. (1999): DB RG SDM
